Lipoprotein biosynthesis (signal peptide cleavage) in Pseudomonas aeruginosa (strain ATCC 15692 / DSM 22644 / CIP 104116 / JCM 14847 / LMG 12228 / 1C / PRS 101 / PAO1)

Class: Protein modification

Member: Lipoprotein signal peptidase, gene lspA (PA4559), UniProt Q9HVM5, EC 3.4.23.36
  Release of signal peptides from bacterial membrane prolipoproteins. Hydrolyzes -Xaa-Yaa-Zaa-|-(S,diacylglyceryl)Cys-, in which Xaa is hydrophobic (preferably Leu), and Yaa (Ala or Ser) and Zaa (Gly or Ala) have small, neutral side chains. PMID:26912896, PMID:31919415
  Regulation: Inhibited by globomycin.
  Location: Cell inner membrane; Multi-pass membrane protein
  Function: This protein specifically catalyzes the removal of signal peptides from prolipoproteins.
  Evidence for the pathway: by sequence model
